# DNMT3L (DNA methyltransferase 3 like)

Organism: Homo sapiens
Source: OmniPath curated transcription factor targets

Targets, with the resources that list them (1):
- TDG (thymine DNA glycosylase): CollecTRI, TRRUST; PMID 20428781
